Candidate Homo sapiens genes, from OCR of the figure and alias matching: MTOR, ATG10, ATG12, ATG7, ATG3
Candidate Mus musculus genes, from OCR of the figure and alias matching: mct1, Mtor, Atg10, Atg12, Atg7, Atg3

Caption: Changing cell’s redox balance (NAD +/NADH) resulting from lactate conversion to pyruvate augments reactive oxygen species (ROS) levels in differentiated C2C12 myotubes and mature skeletal muscle. The enhanced levels of ROS activate ERK1/2/mTOR/p70S6K signaling pathway, thereby increasing autophagy in skeletal muscle
Paper: Lactate regulates autophagy through ROS-mediated activation of ERK1/2/m-TOR/p-70S6K pathway in skeletal muscle. Rohollah Nikooie, et al. J Cell Commun Signal. 2021 Mar;15(1):107-123. PMC7905011, F7
Pathway figure: Changing cell’s redox balance (NAD +/NADH) resulting from lactate conversion to pyruvate augments reactive oxygen species (ROS) levels in differentiated C2C12 myotubes and mature skeletal muscle
